MNXR201900: reaction in the MetaNetX namespace

Reaction: sulfate [side 1] + (S,S)-tartrate [side 2] = sulfate [side 2] + (S,S)-tartrate [side 1]
Mass and charge balanced. Transport between compartments.
Compounds:
- sulfate (MNXM58; chebi:16189), O4S, charge -2, SMILES O=S(=O)([O-])[O-]
- (S,S)-tartrate (MNXM7948; chebi:30927), C4H4O6, charge -2, SMILES O=C([O-])[C@@H](O)[C@H](O)C(=O)[O-]

The same reaction in each source database:
- Rhea 73407: (S,S)-tartrate(in) + sulfate(out) = (S,S)-tartrate(out) + sulfate(in)
